Left side:
- K(+) [potassium(1+)] (inside): CHEBI:29103; formula K, charge 1; SMILES [K+]
- chloride (outside): CHEBI:17996; formula Cl, charge -1; SMILES [Cl-]
- 2 x hydrogencarbonate (inside): CHEBI:17544; formula CHO3, charge -1; SMILES O=C([O-])O
Right side:
- K(+) [potassium(1+)] (outside): CHEBI:29103; formula K, charge 1; SMILES [K+]
- chloride (inside): CHEBI:17996; formula Cl, charge -1; SMILES [Cl-]
- 2 x hydrogencarbonate (outside): CHEBI:17544; formula CHO3, charge -1; SMILES O=C([O-])O
Reaction SMILES (left to right): [K+].O=C([O-])O.O=C([O-])O.[Cl-]>>[K+].O=C([O-])O.O=C([O-])O.[Cl-]
Status: approved, transport across a membrane, chemically balanced.

Enzymes curated in Swiss-Prot (4 proteins, 4 organisms):
- Mus musculus (Mouse): Slc4a9, Anion exchange protein 4 (A0A494BA31; experimental; PMID:27114614)
- Homo sapiens (Human): SLC4A9, Anion exchange protein 4 (Q96Q91; by similarity)
- Oryctolagus cuniculus (Rabbit): SLC4A9, Anion exchange protein 4 (Q9GKY1; by similarity)
- Rattus norvegicus (Rat): Slc4a9, Anion exchange protein 4 (Q8K4V2; by similarity)

Literature: PMID:27114614

These participants make up RHEA:75059: K(+)(in) + 2 hydrogencarbonate(in) + chloride(out) = K(+)(out) + 2 hydrogencarbonate(out) + chloride(in)
